# acetate / glycolate transporter (Cation/acetate symporter ActP, actP, UniProt B1XCV3)

Organism: Escherichia coli str. K-12 substr. DH10B
Copies in the complex: 2

## Function
Involved in transporter activity. Transports acetate.

## Transport
Glycolic acid: Periplasmic Space => Cytosol (Active); transporter in Inner Membrane